KIF22: pathway-derived functional interactions
Reactome functional interaction network. Organism: Homo sapiens.

- KIF22 is functionally linked, without direction, to [same complex, shared input] ACTR10, ACTR1A, ARCN1, CAPZA1, CAPZA2, CAPZA3, CAPZB, COPA, COPB1, COPB2, COPE, COPG1, COPG2, COPZ1, COPZ2, DCTN1, DCTN2, DCTN3, DCTN4, DCTN5, DCTN6, KDELR1, KDELR2, KDELR3, RAB1B, SEC22B, SURF4, TMED10, TMED2, TMED3, TMED7, TMED9.
- KIF22 is functionally linked, without direction, to [shared input] ACTR1B, BNIP1, DYNC1H1, DYNC1I1, DYNC1I2, DYNC1LI1, DYNC1LI2, DYNLL1, DYNLL2, HLA-DPA1, HLA-DPB1, HLA-DQA1, HLA-DQA2, HLA-DQB1, HLA-DQB2, HLA-DRA, HLA-DRB1, HLA-DRB3, HLA-DRB4, HLA-DRB5, NBAS, OSBPL1A, RAB7A, RILP, RINT1, SPTBN2, STX18, USE1, ZW10.